acyl carrier protein metabolism (MetaCyc pathway; reactions matched in BKMS-react)

- holo-[acyl-carrier-protein] synthase (EC 2.7.8.7) [Homo sapiens AASDHPPT; Mus musculus Aasdhppt; Saccharomyces cerevisiae S288C LYS5, PPT2; Escherichia coli K-12 acpS, acpT; Bacillus subtilis subsp. subtilis str. 168 acpS, sfp]: all apo-acyl carrier proteins + coenzyme A = adenosine 3,5'-bisphosphate + all holo-acyl carrier proteins + H+
   note: natural substrates, generic, protein
   ids: MetaCyc HOLO-ACP-SYNTH-RXN
- [acyl-carrier-protein] phosphodiesterase (EC 3.1.4.14) [Escherichia coli K-12 acpH]: all holo-acyl carrier proteins + H2O = 4'-phosphopantetheine + all apo-acyl carrier proteins + H+
   note: natural substrates, generic, protein
   ids: MetaCyc 3.1.4.14-RXN
Gene names in square brackets are Swiss-Prot proteins with that EC number.